MSR1 (SGD:S000001133)
GO-CAM causal activity model. Organism: Saccharomyces cerevisiae S288C.

Annotated activities:
- MSR1 has arginine-tRNA ligase activity [sequence alignment: PMID 7607232]
- MSR1 acts in mitochondrial translation [mutant phenotype: PMID 7607232]
Other statements:
- MSR1 (located in mitochondrion) [high throughput direct assay: PMID 14576278]
- MSR1 (located in mitochondrion) [high throughput direct assay: PMID 16823961]
- MSR1 (located in mitochondrion) [high throughput direct assay: PMID 24769239]
- MSR1 (located in mitochondrion) [mutant phenotype: PMID 7607232]